# Hipk3 (homeodomain interacting protein kinase 3)

Organism: Mus musculus
Source: PhosphoSitePlus kinase-substrate dataset
Notation: residue and position, then seven residues on each side, with modifiable residues in lower case

Substrates (1):
- Runx2 (runt related transcription factor 2): T326 sPSIHSTtPLSSTRG (in vivo and in vitro); S319 SYLSQMTsPSIHSTt (in vivo and in vitro)
